Automatic matches of the figure's words to Homo sapiens gene names (unchecked): TUBA4A, H2AC18, H2AC20, TUBA3D, H2BC21, NECTIN1, NR1I2, ATP6AP2

Caption: The N-tails of H2A and H3 coordinate base excision repair (BER) and postreplication repair (PRR) to mitigate the cytotoxic effects of BER intermediates, such as abasic sites. The N-tails of H2A and H3 are highlighted in the model to show their role in different branches of the DNA damage response to methyl methanesulfonate (MMS). The N-tails of H2A and H3 are important for coordinately regulating BER, by modulating expression of Mag1, and PRR. Stimulating the PRR pathway could help suppress the cytotoxic effects of BER intermediates, such as abasic sites, during DNA replication. Nucleosome image from PDB ID IKX5.
Paper: Nucleosomes Regulate Base Excision Repair in Chromatin. Rithy Meas, et al. Mutat Res. ;780:29-36. PMC6684245, F6
Pathway figure: N-tails of H2A and H3 coordinate base excision repair (BER) and postreplication repair (PRR) to mitigate the cytotoxic effects of BER intermediates, such as abasic sites
